Ovaries
Organism: Homo sapiens
Source: UniProt tissue, tissue

Members (22):
AMH, COLEC11, GABRP, HMGN3, HSD17B7, ING3, KCNE1, KCNQ1, MADCAM1, MEI1, MTA1, NANOS3, NOBOX, ODF2L, PAPPA, PLK3, PRG2, RAD1, SH3BP5, SYCP2L, TOP6BL, TULP3